SynGO synapse annotation of Brsk1
Organism: Rattus norvegicus
Type: Gene Ontology causal activity model
Rationale: Figure 2a, 3: immunogold EM showed SAD-B (BRSK1) particles at synaptic vesicles, authors remark partial enrichment at the active zone (but only few EM images are shown and no quantification of puncta). "Note that several signals of SAD-B were also detected in the dendrites (Figure 2A) and cell bodies (data not shown)" Figure 2b,c: SAD-B (BRSK1) was enriched in both the synaptic vesicle fraction and PSD fractions of rat brain homogenate.. Experimental description: Results, Figure 2 legend: "The homogenate of rat brain was subjected to subcellular fractionation. " antibody: "Rabbit antisera against SAD-B were raised against GST-SAD-B (aa 450-521; the anti-SAD-B Ab and aa 548-720; the anti-SCR2 Ab) and affinity purified as previously described (Deguchi-Tawarada et al., 2004)."
Gene products: Brsk1

Annotated activities:
1. activity of Brsk1 [cell fractionation, cell-based assay, electron microscopy, immunodetection assay, qualitative western immunoblotting: PMID 16630837]
   occurs in: synaptic vesicle [PMID 16630837]